Cyclin B [cytosol]
Signalling relations curated in SPIKE. Organism: Homo sapiens.
Cyclin B [cytosol]

Family with members: CCNB1, CCNB2
Upstream: UBE2C activates (+) the regulation of Cyclin B [cytosol] by APC/C-CDC20 by ubiquitination, acting on Cyclin B [cytosol] [Townsley 1997, PMID 9122200]
Upstream: APC/C-CDC20 inhibits (-) Cyclin B [cytosol] by ubiquitination [Castro 2005, PMID 15678131]